MNXR160514: Transport of 1-Oleoylglycerophosphoethanolamine (Delta 9)

Reaction: H(+) [side 1] + ADP [side 1] + 1-Oleoylglycerophosphoethanolamine (Delta 9) [side 2] + phosphate [side 1] = ATP [side 1] + 1-Oleoylglycerophosphoethanolamine (Delta 9) [side 1] + H2O [side 1]
Mass and charge balanced. Transport between compartments.
Compounds:
- H(+) (MNXM1; mnx:PROTON), H, charge 1, SMILES [H+]
- ADP (MNXM40333; chebi:456216), C10H12N5O10P2, charge -3, SMILES NC1=NC=NC2=C1N=CN2[C@@H]1O[C@H](COP(=O)([O-])OP(=O)([O-])[O-])[C@@H](O)[C@H]1O
- 1-Oleoylglycerophosphoethanolamine (Delta 9) (MNXM9584; biggM:peole_hs), C23H46NO7P, charge 0, SMILES CCCCCCCC/C=C/CCCCCCCC(=O)OCC(O)COP(=O)(O)OCCN
- phosphate (MNXM9; chebi:43474), HO4P, charge -2, SMILES [H]OP(=O)([O-])[O-]
- ATP (MNXM3; chebi:30616), C10H12N5O13P3, charge -4, SMILES NC1=NC=NC2=C1N=CN2[C@@H]1O[C@H](COP(=O)([O-])OP(=O)([O-])OP(=O)([O-])[O-])[C@@H](O)[C@H]1O
- H2O (WATER; mnx:WATER), H2O, charge 0, SMILES [H]O[H]

The same reaction in each source database:
- BiGG PEOLE_HSABCt (Transport of 1-Oleoylglycerophosphoethanolamine (Delta 9)): ADP C10H12N5O10P2 [cytosol] + H+ [cytosol] + Phosphate [cytosol] + 1-Oleoylglycerophosphoethanolamine (Delta 9) [extracellular] = ATP C10H12N5O13P3 [cytosol] + H2O H2O [cytosol] + 1-Oleoylglycerophosphoethanolamine (Delta 9) [cytosol]
